MNXR202813: reaction in the MetaNetX namespace

Reaction: queuine (MNXM1104274) + guanosine(34) in tRNA(Asp) (MNXM1563433) = queuosine(34) in tRNA(Asp) (MNXM1563409) + guanine (MNXM733114)
Not balanced or not checked.
Compounds:
- queuine (MNXM1104274; chebi:17433), C12H15N5O3, charge 0, SMILES NC1=NC2=C(C(=O)N1)C(CN[C@H]1C=C[C@H](O)[C@@H]1O)=CN2
- guanosine(34) in tRNA(Asp) (MNXM1563433; rheaG:19056)
- queuosine(34) in tRNA(Asp) (MNXM1563409; rheaG:18572)
- guanine (MNXM733114; chebi:16235), C5H5N5O, charge 0, SMILES NC1=NC2=C(N=CN2)C(=O)N1

The same reaction in each source database:
- Rhea 78303: guanosine(34) in tRNA(Asp) + queuine = queuosine(34) in tRNA(Asp) + guanine
